Arsenic
Pangasianodon hypophthalmus, Comparative Toxicogenomics Database, MeSH D001151

Interactions in context:
- [arsenite results in increased abundance of Arsenic] which results in decreased activity of ACHE protein (PMID 31301545)
- [arsenite results in increased abundance of Arsenic] which results in increased activity of CAT protein (PMID 31301545)
- [arsenite results in increased abundance of Arsenic] which results in increased activity of G6PD protein (PMID 31301545)
- [arsenite results in increased abundance of Arsenic] which results in increased activity of GPT protein (PMID 31301545)

Effects on cell and tissue processes:
- [arsenite results in increased abundance of Arsenic] which results in decreased ATP hydrolysis activity, in Liver (PMID 31301545)
- [arsenite results in increased abundance of Arsenic] which results in decreased ATP hydrolysis activity, in Gills (PMID 31301545)
- [arsenite results in increased abundance of Arsenic] which results in increased glutathione transferase activity, in Liver (PMID 31301545)
- [arsenite results in increased abundance of Arsenic] which results in increased glutathione transferase activity, in Kidney (PMID 31301545)
- [arsenite results in increased abundance of Arsenic] which results in increased glutathione transferase activity, in Brain (PMID 31301545)
- [arsenite results in increased abundance of Arsenic] which results in increased lactate dehydrogenase activity, in Muscles (PMID 31301545)
- [arsenite results in increased abundance of Arsenic] which results in increased lactate dehydrogenase activity, in Liver (PMID 31301545)
- [arsenite results in increased abundance of Arsenic] which results in increased lactate dehydrogenase activity, in Gills (PMID 31301545)
- [arsenite results in increased abundance of Arsenic] which results in increased lactate dehydrogenase activity, in Kidney (PMID 31301545)
- [arsenite results in increased abundance of Arsenic] which results in increased L-aspartate:2-oxoglutarate aminotransferase activity, in Muscles (PMID 31301545)
- [arsenite results in increased abundance of Arsenic] which results in increased L-aspartate:2-oxoglutarate aminotransferase activity, in Liver (PMID 31301545)
- [arsenite results in increased abundance of Arsenic] which results in increased L-aspartate:2-oxoglutarate aminotransferase activity, in Gills (PMID 31301545)
- [arsenite results in increased abundance of Arsenic] which results in increased L-aspartate:2-oxoglutarate aminotransferase activity, in Kidney (PMID 31301545)
- [arsenite results in increased abundance of Arsenic] which results in increased malate dehydrogenase activity, in Muscles (PMID 31301545)
- [arsenite results in increased abundance of Arsenic] which results in increased malate dehydrogenase activity, in Liver (PMID 31301545)
- [arsenite results in increased abundance of Arsenic] which results in increased malate dehydrogenase activity, in Gills (PMID 31301545)
- [arsenite results in increased abundance of Arsenic] which results in increased malate dehydrogenase activity, in Kidney (PMID 31301545)
- [arsenite results in increased abundance of Arsenic] which results in increased superoxide dismutase activity, in Liver (PMID 31301545)
- [arsenite results in increased abundance of Arsenic] which results in increased superoxide dismutase activity, in Gills (PMID 31301545)
- [arsenite results in increased abundance of Arsenic] which results in increased superoxide dismutase activity, in Brain (PMID 31301545)
- [arsenite results in increased abundance of Arsenic] which results in increased superoxide dismutase activity, in Kidney (PMID 31301545)
